(+)-alpha-tocopherol + reduced [NADPH--hemoprotein reductase] + O2 = 13-hydroxy-alpha-tocopherol + oxidized [NADPH--hemoprotein reductase] + H2O + H(+)
Rhea reaction RHEA:45108

Left side:
- (+)-alpha-tocopherol [(R,R,R)-α-tocopherol]: CHEBI:18145; formula C29H50O2, charge 0; SMILES Cc1c(C)c2c(c(C)c1O)CC[C@@](C)(CCC[C@H](C)CCC[C@H](C)CCCC(C)C)O2
- reduced [NADPH--hemoprotein reductase]: GENERIC:11964; reactive part FMNH2 (CHEBI:57618)
- O2 [dioxygen]: CHEBI:15379; formula O2, charge 0; SMILES O=O
Right side:
- 13-hydroxy-alpha-tocopherol [13-hydroxy-α-tocopherol]: CHEBI:84962; formula C29H50O3, charge 0; SMILES Cc1c(C)c2c(c(C)c1O)CC[C@@](C)(CCC[C@H](C)CCC[C@H](C)CCCC(C)CO)O2
- oxidized [NADPH--hemoprotein reductase]: GENERIC:11965; reactive part FMN (CHEBI:58210)
- H2O [water]: CHEBI:15377; formula H2O, charge 0; SMILES O
- H(+) [hydron]: CHEBI:15378; formula H, charge 1; SMILES [H+]
Reaction SMILES (left to right): CC1=C2\CC[C@@](C)(CCC[C@H](C)CCC[C@H](C)CCCC(C)C)O\C2=C(C)\C(C)=C\1O.CC1=C(C)C=C2C(=C1)NC1=C(NC(=O)NC1=O)N2C[C@H](O)[C@H](O)[C@H](O)COP(=O)([O-])[O-].O=O>>CC1=C2\CC[C@@](C)(CCC[C@H](C)CCC[C@H](C)CCCC(C)CO)O\C2=C(C)\C(C)=C\1O.CC1=C(C)C=C2C(=C1)/N=C1/C(=O)[N-]C(=O)N=C1N2C[C@H](O)[C@H](O)[C@H](O)COP(=O)([O-])[O-].[H]O[H].[H+]
Status: approved, chemically balanced.
Gene Ontology function: GO:0052871 alpha-tocopherol omega-hydroxylase activity

Enzymes curated in Swiss-Prot (1 proteins, 1 organisms):
- Homo sapiens (Human): CYP4F2, Cytochrome P450 4F2 (P78329; physiological direction left-to-right; experimental; PMID:11997390)

Literature: PMID:11997390
